Curated chemical-gene interactions, Comparative Toxicogenomics Database
Organism: Sus scrofa

Effects on cell and tissue processes:
- [the compound co-treated with 1H-(1,2,4)oxadiazolo(4,3-a)quinoxalin-1-one] results in increased positive regulation of guanylate cyclase activity, in Endothelial Cells, Cells, Cultured (PMID 19466990)

Compound: 5-chloro-2-(5-chlorothiophene-2-sulfonylamino)-N-(4-(morpholine-4-sulfonyl)phenyl)benzamide (MeSH C515616)
